Reaction: H2O + 2-Aminobenzoyl-KLRRSKQ-N-(2,4-dinitrophenyl)ethylenediamine <-> 2-Aminobenzoyl-KLR + RSKQ-N-(2,4-dinitrophenyl)ethylenediamine (SABIO-RK)

Homo sapiens: Serine endopeptidases (EC 3.4.21), KLK6 (Q92876). Source: Substrate specificity of human kallikrein 6: salt and glycosaminoglycan activation effects (PMID 16321973).
  H2O + 2-Aminobenzoyl-KLRRSKQ-N-(2,4-dinitrophenyl)ethylenediamine => 2-Aminobenzoyl-KLR + RSKQ-N-(2,4-dinitrophenyl)ethylenediamine; recombinant; pH 7.5, 37 °C; Km(2-Aminobenzoyl-KLRRSKQ-N-(2,4-dinitrophenyl)ethylenediamine) 2.6e-06 M, concentration(2-Aminobenzoyl-KLRRSKQ-N-(2,4-dinitrophenyl)ethylenediamine) 1e-07 to 1e-05 M, concentration(unknown compound) 7.5e-09 to 1.5e-08 M, kcat 6 s^-1, kcat/Km(2-Aminobenzoyl-KLRRSKQ-N-(2,4-dinitrophenyl)ethylenediamine) 2.308e+06 M^-1 s^-1
  H2O + 2-Aminobenzoyl-KLRRSKQ-N-(2,4-dinitrophenyl)ethylenediamine => RSKQ-N-(2,4-dinitrophenyl)ethylenediamine + 2-Aminobenzoyl-KLR; recombinant; pH 9, 37 °C; Km(2-Aminobenzoyl-KLRRSKQ-N-(2,4-dinitrophenyl)ethylenediamine) 2e-06 M, kcat 0.4 s^-1, kcat/Km(2-Aminobenzoyl-KLRRSKQ-N-(2,4-dinitrophenyl)ethylenediamine) 2e+05 M^-1 s^-1, concentration(unknown compound) 7.5e-09 to 1.5e-08 M, concentration(2-Aminobenzoyl-KLRRSKQ-N-(2,4-dinitrophenyl)ethylenediamine) 1e-07 to 1e-05 M
Trypanosoma cruzi: cruzipain (EC 3.4.22.51).
  2-Aminobenzoyl-KLRRSKQ-N-(2,4-dinitrophenyl)ethylenediamine + H2O => 2-Aminobenzoyl-KLR + RSKQ-N-(2,4-dinitrophenyl)ethylenediamine; rate law Michaelis-Menten; recombinant; pH 6.5, 30 °C; kcat/Km(2-Aminobenzoyl-KLRRSKQ-N-(2,4-dinitrophenyl)ethylenediamine) 1.44e+05 M^-1 s^-1, kcat 1.9 s^-1, Km(2-Aminobenzoyl-KLRRSKQ-N-(2,4-dinitrophenyl)ethylenediamine) 1.32e-05 M
  2-Aminobenzoyl-KLRRSKQ-N-(2,4-dinitrophenyl)ethylenediamine + H2O => 2-Aminobenzoyl-KLR + RSKQ-N-(2,4-dinitrophenyl)ethylenediamine; rate law Michaelis-Menten; recombinant; pH 6.5, 30 °C; kcat/Km(2-Aminobenzoyl-KLRRSKQ-N-(2,4-dinitrophenyl)ethylenediamine) 8.6e+05 M^-1 s^-1, Km(2-Aminobenzoyl-KLRRSKQ-N-(2,4-dinitrophenyl)ethylenediamine) 1.14e-05 M, kcat 9.8 s^-1